PLCB1 (Homo sapiens): relations recorded in NCI Pathway Interaction Database
The pairs below are inferred automatically from reactions and complexes. Any citations are for those, not for the pair itself.

PLCB1 catalyses a step that follows the step catalysed by PIP5K1A [PMID 1319997, 1328213, 1333955, 1374290, 1376928, 1599430 and 76 more]; PIP5K1B [PMID 1328213, 1333955, 1374290, 1376928, 1599430, 1644792 and 72 more]; PIP5K1C [PMID 1328213, 1333955, 1374290, 1376928, 1599430, 1644792 and 72 more].